Pathway figure: S-nitrosylation in classical TNF-NF-kB signaling
Paper: S-nitrosylation in TNF superfamily signaling pathway: Implication in cancer. Stéphanie Plenchette, et al. Redox Biol. 2015 Dec;6:507-515. PMC4600855, F2
Possible Homo sapiens genes, matched automatically to the figure's text: TRADD, TRAF2, SHARPIN, FADD, CASP8

Caption: S-nitrosylation in classical TNF-NF-kB signaling. When TNFα binds its receptor TNF receptor 1 (TNFR1), it stimulates the formation of complex I that results in the recruitment of TNFR-associated via death domain (TRADD), receptor-interacting serine/threonine protein kinase 1 (RIPK1), TNFR-associated factor 2 (TRAF2), cellular inhibitor of apoptosis cIAPs (cIAP1 and cIAP2). The cIAPs, via their E3 ubiquitin ligases activities, promote the ubiquitination (through K63-linked ubiquitin chains) of RIPK1, TRAF2, and themselves which subsequently allows the recruitment of other complexes. Linear ubiquitin chain assembly complex (LUBAC) associates with ubiquitin linkages attached to cIAPs, transforming growth factor-β activated kinase (TAK1)/TAK1-binding 2 (TAB2)/TAK1 binding 3 (TAB3) associates with ubiquitin linkages attached to RIPK1 and inhibitor of kappaB alpha (IkBα) kinase (IKK) complex associates with ubiquitin linkages attached to TRAF2. LUBAC ubiquitylates (through M1-linked ubiquitin chains) IKKγ and stably recruits the IKK complex. The IKK complex (IKKβ) is then phosphorylated by TAK1/TAB2/TAB3. IKKβ in turn phosphorylates IkBα that leads to the addition of K48-linked ubiquitin chains and its proteasome-mediated degradation with the subsequent activation and nuclear translocation of the NF-kB transcription factor heterodimer. S-nitrosylation of IKKβ subunit prevents the phosphorylation of IkBα and its degradation. S-nitrosylation of either p50–p65 NF-kB subunits inhibits DNA binding and transcriptional upregulation of NF-kB target genes. In the absence of cIAPs or in presence of CYLD, which allows the removal of K63-linked ubiqtuitin chains, RIPK1 translocate to the cytoplasm to induce the formation and activation of complex II that leads to apoptosis.
